Metabolic Diseases
Organism: Homo sapiens
Source: DisGeNet, disease

Members (10):
1. AHR, CRP, DSG1, ESRRA, ETFDH, HTR2A, INS, PON1, PPARG, UPB1